iIS312_Epimastigote: *Transport, Nuclear
Organism: Trypanosoma cruzi Dm28c
14 reactions.

1. CMP transport, diffusion, nucleus
   CMP [cytosol] <=> CMP [nucleus]

2. Udp intracellular transport, nucleus
   UDP [cytosol] <=> UDP [nucleus]

3. DTDP nuclear transport
   DTDP [cytosol] <=> DTDP [nucleus]

4. DTTP diffusion in nucleus
   DTTP [cytosol] <=> DTTP [nucleus]

5. TRPDRD nuclear transport
   Reduced tryparedoxin [cytosol] <=> Reduced tryparedoxin [nucleus]

6. TRPDOX nuclear transport
   Oxidized tryparedoxin [cytosol] <=> Oxidized tryparedoxin [nucleus]

7. DUMP nuclear transport
   DUMP [cytosol] <=> DUMP [nucleus]

8. DIDP nuclear transport
   DIDP; 2'-deoxyinosine-5'-diphosphate(3-) [cytosol] <=> DIDP; 2'-deoxyinosine-5'-diphosphate(3-) [nucleus]

9. DITP nuclear transport
   DITP(4-) [cytosol] <=> DITP(4-) [nucleus]

10. GTP diffusion in nucleus
   GTP [cytosol] <=> GTP [nucleus]

11. DGTP diffusion in nucleus
   DGTP [cytosol] <=> DGTP [nucleus]

12. DCTP diffusion in nucleus
   DCTP [cytosol] <=> DCTP [nucleus]

13. IDP nuclear transport
   IDP [cytosol] <=> IDP [nucleus]

14. ITP nuclear transport
   ITP [cytosol] <=> ITP [nucleus]